Relations between molecules in a Homo sapiens pathway from Biofactoid.
Pathway Commons derived these pairs by rule from the database's reactions. Any PMIDs belong to those reactions, and may not test the pair.

calcium atom affects APLNR.

Genes (1): APLNR
Small molecules (1): calcium atom

Pathway: The microRNA-204-5p inhibits APJ signalling and confers resistance to cardiac hypertrophy and dysfunction.